D-alanine biosynthesis in Methylobacterium nodulans (strain LMG 21967 / CNCM I-2342 / ORS 2060)

Class: Amino-acid biosynthesis

Sub-pathway: D-alanine from L-alanine
Step 1 of 1: Alanine racemase, gene alr (Mnod_4632), UniProt B8IEC7, EC 5.1.1.1
  L-alanine = D-alanine [RHEA:20249]
  Cofactors: pyridoxal 5'-phosphate
  Function: Catalyzes the interconversion of L-alanine and D-alanine. May also act on other amino acids.
  Evidence for the pathway: by sequence model
